Organism: Chlamydomonas reinhardtii (Chlamydomonas smithii)

Member: Zeaxanthin 4-ketolase, gene BKT, UniProt Q4VKB4, EC 1.14.99.64, 1.14.99.63
  all-trans-adonixanthin + 2 AH2 + 2 O2 => all-trans-(3S,3'S)-astaxanthin + 2 A + 3 H2O [RHEA:56772] PMID:21398427, PMID:22526507
  all-trans-zeaxanthin + 2 AH2 + 2 O2 => all-trans-adonixanthin + 2 A + 3 H2O [RHEA:56768] PMID:21398427, PMID:22526507
  echinenone + 2 AH2 + 2 O2 => canthaxanthin + 2 A + 3 H2O [RHEA:55664] PMID:21398427, PMID:22526507
  all-trans-beta-carotene + 2 AH2 + 2 O2 => echinenone + 2 A + 3 H2O [RHEA:55660] PMID:21398427, PMID:22526507
  Function: Involved in the biosynthesis of ketocarotenoids which are powerful anti-oxidative molecules (PubMed:21398427, PubMed:22526507). Catalyzes the conversion of zeaxanthin to astaxanthin via adonixanthin (PubMed:21398427, PubMed:22526507). Catalyzes the conversion of beta-carotene to canthaxanthin via echinenone (PubMed:21398427, PubMed:22526507).
  Evidence for the pathway: curator inference

Pathway: astaxanthin biosynthesis (carotenoid biosynthesis) in Chlamydomonas reinhardtii (Chlamydomonas smithii).
